Cisplatin (part 12 of 34)
Homo sapiens, Comparative Toxicogenomics Database, MeSH D002945

- [Cisplatin co-treated with jinfukang] results in increased expression of FUCA1 mRNA (PMID 27392435)
- [Cisplatin co-treated with Berberine] results in increased expression of FUNDC1 protein (PMID 36070022)
- FUNDC1 protein affects the reaction [[Berberine co-treated with Cisplatin] results in increased lipidation of MAP1LC3B protein] (PMID 36070022)
- [Piroxicam co-treated with Cisplatin] results in increased expression of FUT8 mRNA (PMID 21858171)
- [Cisplatin co-treated with jinfukang] results in increased expression of FUZ mRNA (PMID 27392435)
- [Cisplatin co-treated with jinfukang] results in increased expression of FXYD2 mRNA (PMID 27392435)
- [Cisplatin co-treated with jinfukang] results in increased expression of FXYD3 mRNA (PMID 27392435)
- [Cisplatin co-treated with jinfukang] results in increased expression of FYCO1 mRNA (PMID 27392435)
- Cisplatin promotes the reaction [jinfukang results in decreased expression of FYN mRNA] (PMID 27392435)
- jinfukang promotes the reaction [Cisplatin results in decreased expression of FYN mRNA] (PMID 27392435)
- [Cisplatin co-treated with jinfukang] results in decreased expression of FZD2 mRNA (PMID 27392435)
- [Cisplatin co-treated with jinfukang] results in decreased expression of FZD8 mRNA (PMID 27392435)
- [Cisplatin co-treated with jinfukang] results in decreased expression of G2E3 mRNA (PMID 27392435)
- [Cisplatin co-treated with jinfukang] results in increased expression of G6PC3 mRNA (PMID 27392435)
- [Cisplatin co-treated with jinfukang] results in increased expression of G6PD mRNA (PMID 27392435)
- [Cisplatin co-treated with jinfukang] results in increased expression of GAA mRNA (PMID 27392435)
- [Cisplatin co-treated with jinfukang] results in decreased expression of GABPB1 mRNA (PMID 27392435)
- Cisplatin results in increased stability of and results in increased expression of GABPB1-AS1 mRNA (PMID 24036268)
- [Cisplatin co-treated with jinfukang] results in increased expression of GABRD mRNA (PMID 27392435)
- [Cisplatin co-treated with jinfukang] results in decreased expression of GABRE mRNA (PMID 27392435)
- [Cisplatin co-treated with jinfukang] results in increased expression of GABRQ mRNA (PMID 27392435)
- [Cisplatin co-treated with jinfukang] results in increased expression of GAD1 mRNA (PMID 27392435)
- [Cisplatin co-treated with S63845] results in increased expression of GADD45A mRNA (PMID 37760451)
- Cisplatin promotes the reaction [jinfukang results in decreased expression of GADD45A mRNA] (PMID 27392435)
- [Cisplatin results in decreased susceptibility to Cisplatin] which results in increased expression of GADD45A mRNA (PMID 30871063)
- GADD45A protein results in increased susceptibility to Cisplatin (PMID 19003803)
- jinfukang promotes the reaction [Cisplatin results in decreased expression of GADD45A mRNA] (PMID 27392435)
- MCL1 protein affects the reaction [Cisplatin results in increased expression of GADD45A mRNA] (PMID 37760451)
- PLK1 protein inhibits the reaction [Cisplatin results in increased expression of GADD45A mRNA] (PMID 20655883)
- Cisplatin promotes the reaction [jinfukang results in decreased expression of GADD45B mRNA] (PMID 27392435)
- jinfukang promotes the reaction [Cisplatin results in decreased expression of GADD45B mRNA] (PMID 27392435)
- GAL3 protein results in decreased susceptibility to Cisplatin (PMID 21368866)
- GCS-100 inhibits the reaction [GAL3 protein results in increased susceptibility to Cisplatin] (PMID 21368866)
- [Cisplatin co-treated with jinfukang] results in increased expression of GALE mRNA (PMID 27392435)
- [Cisplatin co-treated with jinfukang] results in increased expression of GALK1 mRNA (PMID 27392435)
- [Cisplatin co-treated with jinfukang] results in increased expression of GALM mRNA (PMID 27392435)
- [Cisplatin co-treated with jinfukang] results in increased expression of GALNT11 mRNA (PMID 27392435)
- [Cisplatin co-treated with jinfukang] results in increased expression of GALNT12 mRNA (PMID 27392435)
- [Cisplatin co-treated with jinfukang] results in increased expression of GALNT18 mRNA (PMID 27392435)
- [Cisplatin co-treated with jinfukang] results in increased expression of GALNT5 mRNA (PMID 27392435)
- GALNT7 protein affects the susceptibility to Cisplatin (PMID 16217747)
- [Cisplatin co-treated with jinfukang] results in increased expression of GAMT mRNA (PMID 27392435)
- Cisplatin inhibits the reaction [Oxygen deficiency results in increased expression of GAPDH mRNA] (PMID 29690507)
- [eprenetapopt co-treated with Cisplatin] inhibits the reaction [Oxygen deficiency results in increased expression of GAPDH mRNA] (PMID 29690507)
- [eprenetapopt co-treated with Cisplatin] results in decreased expression of GAPDH mRNA (PMID 29690507)
- [Cisplatin co-treated with jinfukang] results in decreased expression of GAR1 mRNA (PMID 27392435)
- [Cisplatin co-treated with jinfukang] results in increased expression of GARNL3 mRNA (PMID 27392435)
- GARS1 protein affects the susceptibility to Cisplatin (PMID 16217747)
- GAS1 protein affects the susceptibility to Cisplatin (PMID 16217747)
- Cisplatin promotes the reaction [jinfukang results in increased expression of GAS2L1 mRNA] (PMID 27392435)
- jinfukang promotes the reaction [Cisplatin results in increased expression of GAS2L1 mRNA] (PMID 27392435)
- [Cisplatin co-treated with jinfukang] results in decreased expression of GAS2L3 mRNA (PMID 27392435)
- [Cisplatin co-treated with jinfukang] results in increased expression of GAS5-AS1 mRNA (PMID 27392435)
- [Cisplatin co-treated with jinfukang] results in increased expression of GAS6-AS1 mRNA (PMID 27392435)
- GAS7 protein results in increased susceptibility to Cisplatin (PMID 20890993)
- [Cisplatin co-treated with jinfukang] results in increased expression of GASK1B mRNA (PMID 27392435)
- [Cisplatin co-treated with jinfukang] results in increased expression of GAST mRNA (PMID 27392435)
- [Cisplatin co-treated with jinfukang] results in increased expression of GATA2 mRNA (PMID 27392435)
- [Cisplatin co-treated with jinfukang] results in decreased expression of GATA3 mRNA (PMID 27392435)
- [Cisplatin co-treated with jinfukang] results in decreased expression of GATA6 mRNA (PMID 27392435)
- [Cisplatin co-treated with jinfukang] results in decreased expression of GATAD1 mRNA (PMID 27392435)
- [Cisplatin co-treated with jinfukang] results in increased expression of GATM mRNA (PMID 27392435)
- [Cisplatin co-treated with jinfukang] results in decreased expression of GBP1 mRNA (PMID 27392435)
- [Cisplatin co-treated with jinfukang] results in increased expression of GCAT mRNA (PMID 27392435)
- [Cisplatin co-treated with jinfukang] results in increased expression of GCDH mRNA (PMID 27392435)
- [Cisplatin co-treated with jinfukang] results in increased expression of GCH1 mRNA (PMID 27392435)
- [Cisplatin co-treated with jinfukang] results in increased expression of GCHFR mRNA (PMID 27392435)
- astilbin inhibits the reaction [Cisplatin results in decreased expression of GCLC mRNA] (PMID 29471006)
- Cisplatin promotes the reaction [MYC protein binds to GCLC promoter] (PMID 17628013)
- GCLC protein results in decreased susceptibility to Cisplatin (PMID 29549912)
- sulforaphane promotes the reaction [Cisplatin results in increased expression of GCLC mRNA] (PMID 28959534)
- astilbin promotes the reaction [Cisplatin results in increased expression of GCLM mRNA] (PMID 29471006)
- Cisplatin promotes the reaction [jinfukang results in increased expression of GCLM mRNA] (PMID 27392435)
- Cisplatin promotes the reaction [MYC protein binds to GCLM promoter] (PMID 17628013)
- jinfukang promotes the reaction [Cisplatin results in increased expression of GCLM mRNA] (PMID 27392435)
- GCNT2 protein affects the susceptibility to Cisplatin (PMID 16217747)
- [Cisplatin co-treated with jinfukang] results in increased expression of GCNT3 mRNA (PMID 27392435)
- Cisplatin inhibits the reaction [Piroxicam results in decreased expression of GDF15 mRNA] (PMID 21858171)
- Folic Acid affects the reaction [Cisplatin affects the expression of GDF15 mRNA] (PMID 16898872)
- [Cisplatin co-treated with jinfukang] results in decreased expression of GDF6 mRNA (PMID 27392435)
- [Cisplatin co-treated with jinfukang] results in increased expression of GDPGP1 mRNA (PMID 27392435)
- [Cisplatin co-treated with jinfukang] results in decreased expression of GEM mRNA (PMID 27392435)
- [Cisplatin results in decreased susceptibility to Cisplatin] which results in increased expression of GEMIN2 mRNA (PMID 30871063)
- [Cisplatin co-treated with jinfukang] results in increased expression of GEMIN8P4 mRNA (PMID 27392435)
- [Cisplatin results in decreased susceptibility to Cisplatin] which results in increased expression of GEN1 mRNA (PMID 30871063)
- GET3 protein affects the susceptibility to Cisplatin (PMID 20966125)
- [Cisplatin co-treated with jinfukang] results in decreased expression of GFOD1 mRNA (PMID 27392435)
- GFOD3P mRNA affects the susceptibility to Cisplatin (PMID 20477830)
- [Cisplatin co-treated with jinfukang] results in decreased expression of GFPT2 mRNA (PMID 27392435)
- [Cisplatin co-treated with jinfukang] results in decreased expression of GFRA1 mRNA (PMID 27392435)
- [Cisplatin co-treated with jinfukang] results in increased expression of GGCT mRNA (PMID 27392435)
- [Cisplatin co-treated with jinfukang] results in decreased expression of GGN mRNA (PMID 27392435)
- [Cisplatin co-treated with jinfukang] results in decreased expression of GGNBP2 mRNA (PMID 27392435)
- [Cisplatin co-treated with jinfukang] results in increased expression of GGT1 mRNA (PMID 27392435)
- [Cisplatin co-treated with jinfukang] results in increased expression of GGT8P mRNA (PMID 27392435)
- [Cisplatin co-treated with jinfukang] results in increased expression of GHDC mRNA (PMID 27392435)
- Cisplatin promotes the reaction [Piroxicam results in decreased expression of GINS1 mRNA] (PMID 21858171)
- Cisplatin affects the reaction [Piroxicam results in decreased expression of GINS2 mRNA] (PMID 21858171)
- [Cisplatin co-treated with jinfukang] results in decreased expression of GINS3 mRNA (PMID 27392435)
- [Cisplatin co-treated with jinfukang] results in increased expression of GINS4 mRNA (PMID 27392435)
- [Cisplatin co-treated with jinfukang] results in increased expression of GIPR mRNA (PMID 27392435)
- [Cisplatin co-treated with jinfukang] results in increased expression of GIT1 mRNA (PMID 27392435)
- gap 27 peptide inhibits the reaction [Cisplatin results in increased expression of GJA1 protein] (PMID 34785303)
- GJA1 protein affects the reaction [Cisplatin results in decreased expression of SLC7A11 protein] (PMID 34785303)
- [Cisplatin co-treated with jinfukang] results in increased expression of GJA3 mRNA (PMID 27392435)
- [Cisplatin co-treated with jinfukang] results in decreased expression of GJC1 mRNA (PMID 27392435)
- [Cisplatin co-treated with jinfukang] results in increased expression of GJD3 mRNA (PMID 27392435)
- [Cisplatin co-treated with Panobinostat] affects the expression of GJE1 mRNA (PMID 21791302)
- [Cisplatin co-treated with jinfukang] results in increased expression of GK mRNA (PMID 27392435)
- [Cisplatin co-treated with jinfukang] results in decreased expression of GKAP1 mRNA (PMID 27392435)
- [Cisplatin co-treated with Panobinostat] affects the expression of GLB1L mRNA (PMID 21791302)
- [Cisplatin co-treated with jinfukang] results in decreased expression of GLCCI1 mRNA (PMID 27392435)
- [Cisplatin co-treated with jinfukang] results in increased expression of GLE1 mRNA (PMID 27392435)
- [Cisplatin co-treated with jinfukang] results in decreased expression of GLI1 mRNA (PMID 27392435)
- [Cisplatin co-treated with jinfukang] results in decreased expression of GLI2 mRNA (PMID 27392435)
- [Cisplatin co-treated with jinfukang] results in decreased expression of GLIPR1 mRNA (PMID 27392435)
- [Cisplatin co-treated with jinfukang] results in decreased expression of GLIS3 mRNA (PMID 27392435)
- [Cisplatin co-treated with jinfukang] results in decreased expression of GLIS3-AS1 mRNA (PMID 27392435)
- [Cisplatin co-treated with jinfukang] results in increased expression of GLMP mRNA (PMID 27392435)
- [Cisplatin co-treated with jinfukang] results in decreased expression of GLP2R mRNA (PMID 27392435)
- GLRX2 protein affects the susceptibility to Cisplatin (PMID 16217747)
- [Cisplatin co-treated with jinfukang] results in decreased expression of GLS mRNA (PMID 27392435)
- [Cisplatin results in decreased susceptibility to Cisplatin] which results in increased expression of GLS2 mRNA (PMID 30871063)
- [Cisplatin co-treated with jinfukang] results in increased expression of GLT8D1 mRNA (PMID 27392435)
- [Cisplatin co-treated with jinfukang] results in increased expression of GLYCTK mRNA (PMID 27392435)
- [Cisplatin co-treated with jinfukang] results in increased expression of GM2A mRNA (PMID 27392435)
- [Piroxicam co-treated with Cisplatin] results in increased expression of GM2A mRNA (PMID 21858171)
- [Cisplatin co-treated with jinfukang] results in increased expression of GMCL1 mRNA (PMID 27392435)
- [Cisplatin co-treated with jinfukang] results in decreased expression of GMDS mRNA (PMID 27392435)
- [Cisplatin co-treated with jinfukang] results in decreased expression of GMEB2 mRNA (PMID 27392435)
- [Cisplatin co-treated with jinfukang] results in increased expression of GMFG mRNA (PMID 27392435)
- [Cisplatin co-treated with jinfukang] results in increased expression of GMNN mRNA (PMID 27392435)
- [Cisplatin co-treated with jinfukang] results in increased expression of GMPPA mRNA (PMID 27392435)
- GMPPA protein results in decreased susceptibility to Cisplatin (PMID 16734730)
- [Cisplatin results in decreased susceptibility to Cisplatin] which results in increased expression of GMPS mRNA (PMID 30871063)
- [Cisplatin co-treated with Paclitaxel] results in increased expression of GNA13 mRNA (PMID 20705681)
- [Cisplatin co-treated with jinfukang] results in increased expression of GNAI2 mRNA (PMID 27392435)
- Cisplatin inhibits the reaction [GNAS protein results in increased expression of XIAP mRNA] (PMID 21255191)
- [GNAS protein results in increased expression of XIAP protein] which results in decreased susceptibility to Cisplatin (PMID 21255191)
- GNAS results in decreased susceptibility to Cisplatin (PMID 21849418)
- [Cisplatin co-treated with jinfukang] results in decreased expression of GNAT2 mRNA (PMID 27392435)
- [Cisplatin co-treated with jinfukang] results in decreased expression of GNB1L mRNA (PMID 27392435)
- [Cisplatin co-treated with jinfukang] results in decreased expression of GNG12 mRNA (PMID 27392435)
- [Cisplatin co-treated with jinfukang] results in decreased expression of GNG3 mRNA (PMID 27392435)
- [Cisplatin co-treated with jinfukang] results in decreased expression of GNG5 mRNA (PMID 27392435)
- [Cisplatin co-treated with Panobinostat] affects the expression of GNL3L mRNA (PMID 21791302)
- [Cisplatin co-treated with jinfukang] results in decreased expression of GNMT mRNA (PMID 27392435)
- [Cisplatin co-treated with jinfukang] results in increased expression of GNPDA1 mRNA (PMID 27392435)
- [Cisplatin co-treated with jinfukang] results in increased expression of GNPTG mRNA (PMID 27392435)
- [Cisplatin co-treated with jinfukang] results in decreased expression of GNRH2 mRNA (PMID 27392435)
- GOLGA8A protein affects the susceptibility to Cisplatin (PMID 16217747)
- GOLGA8B protein affects the susceptibility to Cisplatin (PMID 16217747)
- [Cisplatin co-treated with jinfukang] results in decreased expression of GOPC mRNA (PMID 27392435)
- GPAA1 protein affects the susceptibility to Cisplatin (PMID 16217747)
- [Piroxicam co-treated with Cisplatin] results in increased expression of GPAA1 mRNA (PMID 21858171)
- [Cisplatin co-treated with jinfukang] results in decreased expression of GPAT3 mRNA (PMID 27392435)
- [Piroxicam co-treated with Cisplatin] results in increased expression of GPC1 mRNA (PMID 21858171)
- GPC3 mRNA results in increased susceptibility to Cisplatin (PMID 25199881)
- [Cisplatin co-treated with jinfukang] results in decreased expression of GPC6 mRNA (PMID 27392435)
- [Cisplatin co-treated with jinfukang] results in increased expression of GPCPD1 mRNA (PMID 27392435)
- [Cisplatin co-treated with jinfukang] results in decreased expression of GPD1 mRNA (PMID 27392435)
- [Cisplatin co-treated with jinfukang] results in increased expression of GPD1L mRNA (PMID 27392435)
- [Cisplatin co-treated with jinfukang] results in decreased expression of GPN2 mRNA (PMID 27392435)
- [Cisplatin co-treated with jinfukang] results in increased expression of GPR153 mRNA (PMID 27392435)
- [Cisplatin co-treated with jinfukang] results in decreased expression of GPR176 mRNA (PMID 27392435)
- [Cisplatin co-treated with jinfukang] results in decreased expression of GPR27 mRNA (PMID 27392435)
- [Cisplatin co-treated with jinfukang] results in decreased expression of GPR39 mRNA (PMID 27392435)
- [Cisplatin co-treated with jinfukang] results in decreased expression of GPR75 mRNA (PMID 27392435)
- [Cisplatin co-treated with jinfukang] results in decreased expression of GPR75-ASB3 mRNA (PMID 27392435)
- [Cisplatin co-treated with jinfukang] results in increased expression of GPRIN1 mRNA (PMID 27392435)
- [Cisplatin co-treated with Palmitic Acid] results in increased expression of GPT protein (PMID 28073184)
- [Cisplatin co-treated with jinfukang] results in increased expression of GPX1 mRNA (PMID 27392435)
- Cisplatin results in decreased expression of and results in increased acetylation of GPX1 protein (PMID 27722009)
- N-(oxo-5,6-dihydrophenanthridin-2-yl)-N,N-dimethylacetamide hydrochloride inhibits the reaction [Cisplatin results in increased acetylation of GPX1 protein] (PMID 27722009)
- [Quercetin co-treated with Cisplatin] results in increased expression of GPX1 mRNA (PMID 24999622)
- SIRT3 protein inhibits the reaction [Cisplatin results in increased acetylation of GPX1 protein] (PMID 27722009)
- SIRT3 protein promotes the reaction [N-(oxo-5,6-dihydrophenanthridin-2-yl)-N,N-dimethylacetamide hydrochloride inhibits the reaction [Cisplatin results in increased acetylation of GPX1 protein]] (PMID 27722009)
- [Cisplatin co-treated with jinfukang] results in increased expression of GPX2 mRNA (PMID 27392435)
- GPX3 promoter modified form results in decreased susceptibility to Cisplatin (PMID 21684681)
- GPX3 protein affects the susceptibility to Cisplatin (PMID 16217747)
- Deferoxamine inhibits the reaction [Cisplatin results in decreased expression of GPX4 mRNA] (PMID 39353481)
- Deferoxamine inhibits the reaction [Cisplatin results in decreased expression of GPX4 protein] (PMID 39353481)
- gap 27 peptide inhibits the reaction [Cisplatin results in decreased expression of GPX4 protein] (PMID 34785303)
- Ropivacaine promotes the reaction [Cisplatin results in decreased expression of GPX4 protein] (PMID 39053794)
- [Ropivacaine results in increased susceptibility to Cisplatin] which results in decreased expression of GPX4 protein (PMID 39053794)
- SIRT1 protein affects the reaction [[Ropivacaine results in increased susceptibility to Cisplatin] which results in decreased expression of GPX4 protein] (PMID 39053794)
- Cisplatin promotes the reaction [jinfukang results in increased expression of GRAMD4 mRNA] (PMID 27392435)
- Cisplatin promotes the reaction [[TP73 protein binds to GRAMD4 promoter] which results in increased expression of GRAMD4 mRNA] (PMID 21127500, 21127500)
- jinfukang promotes the reaction [Cisplatin results in increased expression of GRAMD4 mRNA] (PMID 27392435)
- TP73 protein promotes the reaction [Cisplatin results in increased expression of GRAMD4 mRNA] (PMID 21127500)
- [Cisplatin co-treated with jinfukang] results in increased expression of GREB1 mRNA (PMID 27392435)
- [Cisplatin co-treated with jinfukang] results in decreased expression of GREB1L mRNA (PMID 27392435)
- [Cisplatin co-treated with jinfukang] results in decreased expression of GREM1 mRNA (PMID 27392435)
- [Cisplatin co-treated with jinfukang] results in increased expression of GRHL3 mRNA (PMID 27392435)
- [Cisplatin co-treated with jinfukang] results in decreased expression of GRID1 mRNA (PMID 27392435)
- [Cisplatin co-treated with jinfukang] results in decreased expression of GRIK5 mRNA (PMID 27392435)
- [Cisplatin co-treated with jinfukang] results in increased expression of GRIN2C mRNA (PMID 27392435)
- [Cisplatin co-treated with jinfukang] results in increased expression of GRIN3B mRNA (PMID 27392435)
- [Cisplatin co-treated with jinfukang] results in decreased expression of GRIP1 mRNA (PMID 27392435)
- [Cisplatin co-treated with jinfukang] results in increased expression of GRIP2 mRNA (PMID 27392435)
- [Cisplatin co-treated with jinfukang] results in increased expression of GRN mRNA (PMID 27392435)
- Cisplatin inhibits the reaction [Piroxicam results in decreased expression of GRN mRNA] (PMID 21858171)
- [Cisplatin co-treated with jinfukang] results in increased expression of GRTP1 mRNA (PMID 27392435)
- [Cisplatin co-treated with jinfukang] results in increased expression of GSAP mRNA (PMID 27392435)
- [Cisplatin co-treated with jinfukang] results in increased expression of GSDMD mRNA (PMID 27392435)
- calpeptin inhibits the reaction [Cisplatin results in increased cleavage of GSDME protein] (PMID 35525317)
- [Cisplatin co-treated with jinfukang] results in increased expression of GSDME mRNA (PMID 27392435)
- PD 150606 inhibits the reaction [Cisplatin results in increased cleavage of GSDME protein] (PMID 35525317)
- [Cisplatin co-treated with jinfukang] results in increased expression of GSEC mRNA (PMID 27392435)
- Cisplatin inhibits the reaction [SC-66 compound results in decreased phosphorylation of GSK3B protein] (PMID 34687144)
- GSK3B mutant form inhibits the reaction [Cisplatin results in increased expression of LGALS3 protein] (PMID 21821001)
- [NEAT1 protein affects the susceptibility to Cisplatin] which affects the expression of and affects the phosphorylation of GSK3B protein (PMID 30291867)
- SC-66 compound inhibits the reaction [Cisplatin results in decreased phosphorylation of GSK3B protein] (PMID 34687144)
- [Cisplatin co-treated with jinfukang] results in increased expression of GSR mRNA (PMID 27392435)
- Emodin promotes the reaction [Cisplatin results in decreased activity of GSR protein] (PMID 22271272)
- [Cisplatin co-treated with jinfukang] results in increased expression of GSS mRNA (PMID 27392435)
- [Cisplatin co-treated with Panobinostat] affects the expression of GSTA1 mRNA (PMID 21791302)
- GSTA1 results in decreased susceptibility to Cisplatin (PMID 21150160)
- [Cisplatin co-treated with Panobinostat] affects the expression of GSTA2 mRNA (PMID 21791302)
- [Cisplatin co-treated with jinfukang] results in increased expression of GSTA4 mRNA (PMID 27392435)
- [Cisplatin co-treated with Panobinostat] affects the expression of GSTA5 mRNA (PMID 21791302)
- [[Chlorpyrifos co-treated with decamethrin co-treated with polymarcine co-treated with Glyphosate] results in decreased susceptibility to Cisplatin] which results in increased expression of GSTM1 mRNA (PMID 32800223)
- GSTM1 gene affects the susceptibility to [Carmustine co-treated with Cyclophosphamide co-treated with Cisplatin] (PMID 16087946)
- GSTM1 gene polymorphism affects the susceptibility to [Paclitaxel co-treated with Cisplatin] (PMID 12851839)
- GSTM1 protein affects the susceptibility to Cisplatin (PMID 16217747, 22085405)
- GSTM2 protein affects the susceptibility to Cisplatin (PMID 16217747)
- GSTM3 gene polymorphism affects the susceptibility to Cisplatin (PMID 11081456)
- GSTM3 protein affects the susceptibility to Cisplatin (PMID 16217747)
- [Cisplatin co-treated with jinfukang] results in increased expression of GSTM4 mRNA (PMID 27392435)
- [Cisplatin co-treated with jinfukang] results in increased expression of GSTO1 mRNA (PMID 27392435)
- GSTO1 protein affects the susceptibility to Cisplatin (PMID 16217747)
- [Cisplatin co-treated with Fluorouracil] results in decreased expression of GSTP1 mRNA (PMID 15737843)
- GSTP1 gene affects the susceptibility to Cisplatin (PMID 12360105)
- GSTP1 gene polymorphism affects the susceptibility to Cisplatin (PMID 16785472)
- GSTP1 gene polymorphism results in decreased susceptibility to [Fluorouracil co-treated with Cisplatin] (PMID 16622263)
- GSTP1 mRNA affects the susceptibility to Cisplatin (PMID 8055443)
- GSTP1 mRNA results in increased susceptibility to Cisplatin (PMID 15239142)
- GSTP1 protein results in decreased susceptibility to Cisplatin (PMID 15279901, 19396019)
- GSTP1 results in decreased susceptibility to Cisplatin (PMID 14678959)
- [PRKCA protein results in increased phosphorylation of GSTP1 protein] which results in increased metabolism of Cisplatin (PMID 20654585)
- [[PRKCA protein results in increased phosphorylation of GSTP1 protein] which results in increased metabolism of Cisplatin] which results in decreased susceptibility to Cisplatin (PMID 20654585)
- GSTT1 gene polymorphism affects the susceptibility to [Paclitaxel co-treated with Cisplatin] (PMID 12851839)
- Cisplatin promotes the reaction [jinfukang results in decreased expression of GTPBP4 mRNA] (PMID 27392435)
- jinfukang promotes the reaction [Cisplatin results in decreased expression of GTPBP4 mRNA] (PMID 27392435)
- GUCY1B1 protein affects the susceptibility to Cisplatin (PMID 16217747)
- Folic Acid affects the reaction [Cisplatin affects the expression of GUK1 mRNA] (PMID 16898872)
- [Piroxicam co-treated with Cisplatin] results in increased expression of GULP1 mRNA (PMID 21858171)
- [Cisplatin co-treated with jinfukang] results in decreased expression of GXYLT2 mRNA (PMID 27392435)
- [Cisplatin co-treated with jinfukang] results in decreased expression of GYS2 mRNA (PMID 27392435)
- [Cisplatin co-treated with jinfukang] results in decreased expression of H1-0 mRNA (PMID 27392435)
- [Cisplatin co-treated with jinfukang] results in decreased expression of H1-2 mRNA (PMID 27392435)
- [Cisplatin co-treated with jinfukang] results in decreased expression of H1-6 mRNA (PMID 27392435)
- [Cisplatin co-treated with jinfukang] results in increased expression of H19 mRNA (PMID 27392435)
- [Cisplatin co-treated with jinfukang] results in decreased expression of H2AC13 mRNA (PMID 27392435)
- [Cisplatin co-treated with jinfukang] results in decreased expression of H2AC17 mRNA (PMID 27392435)
- [Cisplatin co-treated with jinfukang] results in decreased expression of H2AC20 mRNA (PMID 27392435)
- [Cisplatin co-treated with jinfukang] results in decreased expression of H2AC21 mRNA (PMID 27392435)
- [Cisplatin co-treated with jinfukang] results in increased expression of H2AC7 mRNA (PMID 27392435)
- Arsenic Trioxide inhibits the reaction [SHH protein inhibits the reaction [Cisplatin results in increased phosphorylation of H2AX protein]] (PMID 23861973)
- Cisplatin promotes the reaction [selenocystine results in increased expression of H2AX protein] (PMID 39461470)
- Cisplatin results in increased phosphorylation of and results in increased ubiquitination of H2AX protein (PMID 21750216)
- H2AX gene mutant form inhibits the reaction [MIR138-1 results in increased susceptibility to Cisplatin] (PMID 21693595)
- (+)-JQ1 compound promotes the reaction [Cisplatin results in increased expression of H2AX protein] (PMID 29567272)
- Lovastatin inhibits the reaction [Cisplatin results in increased phosphorylation of H2AX protein] (PMID 21356574)
- MAPK15 protein affects the reaction [Cisplatin results in increased phosphorylation of H2AX protein] (PMID 36425765)
- MAPK15 protein affects the reaction [[TNF protein co-treated with Cisplatin] results in increased phosphorylation of H2AX protein] (PMID 36425765)
- [MIR138-1 results in decreased expression of H2AX] which results in increased susceptibility to Cisplatin (PMID 21693595)
- MIR630 mRNA inhibits the reaction [Cisplatin results in increased phosphorylation of H2AX protein] (PMID 20145152)
- [Proadifen co-treated with Cisplatin] results in increased phosphorylation of H2AX protein (PMID 26721606)
- PTEN protein affects the reaction [Cisplatin results in increased expression of H2AX protein] (PMID 37802411)
- Quercetin inhibits the reaction [Cisplatin results in increased expression of H2AX protein modified form] (PMID 24999622)
- RRM2 mutant form promotes the reaction [TP53 mutant form promotes the reaction [Cisplatin results in increased phosphorylation of H2AX protein]] (PMID 21875941)
- S100A11 mutant form promotes the reaction [Cisplatin results in increased expression of H2AX protein] (PMID 25940438)
- [selenocystine co-treated with Cisplatin] results in increased expression of H2AX protein (PMID 39461470)
- selenocystine promotes the reaction [Cisplatin results in increased expression of H2AX protein] (PMID 39461470)
- SHH protein inhibits the reaction [Cisplatin results in increased phosphorylation of H2AX protein] (PMID 23861973)
- [TNF protein co-treated with Cisplatin] results in increased phosphorylation of H2AX protein (PMID 36425765)
- TNF protein promotes the reaction [Cisplatin results in increased phosphorylation of H2AX protein] (PMID 36425765)
- TP53 mutant form promotes the reaction [Cisplatin results in increased phosphorylation of H2AX protein] (PMID 21875941)
- TP53 protein inhibits the reaction [USP39 protein inhibits the reaction [Cisplatin results in increased expression of H2AX protein modified form]] (PMID 34822033)
- Triiodothyronine analog promotes the reaction [Cisplatin results in increased expression of H2AX protein] (PMID 22383522)
- USP39 protein inhibits the reaction [Cisplatin results in increased expression of H2AX protein modified form] (PMID 34822033)
- XPA mutant form inhibits the reaction [RRM2 mutant form promotes the reaction [TP53 mutant form promotes the reaction [Cisplatin results in increased phosphorylation of H2AX protein]]] (PMID 21875941)
